Pathway: molybdopterin biosynthesis
Organism: Chlorobaculum tepidum (strain ATCC 49652 / DSM 12025 / NBRC 103806 / TLS) (Chlorobium tepidum)

Class: Cofactor biosynthesis

Member: GTP 3',8-cyclase, gene moaA (CT1333), UniProt P59038, EC 4.1.99.22
  GTP + AH2 + S-adenosyl-L-methionine = (8S)-3',8-cyclo-7,8-dihydroguanosine 5'-triphosphate + 5'-deoxyadenosine + L-methionine + A + H(+) [RHEA:49576]
  Cofactors: [4Fe-4S] cluster
  Function: Catalyzes the cyclization of GTP to (8S)-3',8-cyclo-7,8-dihydroguanosine 5'-triphosphate.
  Evidence for the pathway: by sequence model
Member: Molybdenum cofactor biosynthesis bifunctional protein, gene moaCB (CT1330), UniProt P59014, EC 4.6.1.17
  (8S)-3',8-cyclo-7,8-dihydroguanosine 5'-triphosphate = cyclic pyranopterin phosphate + diphosphate [RHEA:49580]
  Evidence for the pathway: by similarity
